Diagrammatic representation of the intracellular metabolism of thiopurine drugs
Clinical Pharmacogenetics Implementation Consortium (CPIC) Guideline for Thiopurine Dosing Based on TPMT and NUDT15 Genotypes: 2025 Update. Maud Maillard, et al. Clin Pharmacol Ther. 2026 Apr;119(4). PMC12997511, F1

Diagrammatic representation of the intracellular metabolism of thiopurine drugs. Azathioprine, mercaptopurine, and thioguanine are all inactivated by thiopurine methyltransferase (TPMT). All three agents share the same active thioguanine nucleotides (TGN) metabolites. Thioguanine mono‐, di‐, and triphosphate (TGMP, TGDP, and TGTP, respectively) collectively constitute TGNs, with TGTP having the greatest activity. NUDT15 prevents TGTP incorporation into DNA (as DNA‐TG) by dephosphorylating this cytotoxic metabolite into inactive TGMP. Pathway images and data are available under a Creative Commons BY‐SA 4.0 license (https://www.clinpgx.org/pathway/PA2040)

Candidate Homo sapiens genes, from OCR of the figure and alias matching: GSTA1, GSTA2, GSTM1, SLC29A2, SLC29A1, SLC28A3, SLC28A2, XDH, GDA, ABCC4, ABCC5, TPMT, AOX1, HPRT1, NT5C2, IMPDH1, GMPS, NUDT15, RAC1, NME1, NME2, RRM1, RRM2, ADK, PRPS1, PPAT
